Curated chemical-gene interactions, Comparative Toxicogenomics Database
Organism: Alligator mississippiensis

Interactions in context:
- the compound inhibits the reaction [Estradiol binds to ESR1 protein] (PMID 9118873)

Compound: 2,2-(2-chlorophenyl-4'-chlorophenyl)-1,1-dichloroethene (MeSH C054919)
